# chaperone CupB2 probable pili asembly chaperone (cupB2, PA4085)

Organism: Pseudomonas aeruginosa PAO1
Location: Periplasmic
General function: cell wall organization, pilus organization, chaperone-mediated protein folding